Text mining of the figure suggests these Homo sapiens genes: MYCN, MRE11, CHEK1, BLM, AURKB, CDC25A, MAX, H2AX, ATM, ATR

Caption: DNA damage response defects in high risk neuroblastoma (HR-NB). 50% of HR-NB are MYCN amplified resulting in increased expression of DNA repair genes (MRE11, CHEK1, BLM etc.) and genes driving proliferation (CDC25A, AURKB etc.), leading to replication stress and DNA damage through replication errors. 30% harbor 11q loss of heterozygosity (LOH) resulting in reduced expression of many proteins involved in the response to double strand breaks (blue). p53 pathway (purple) dysfunction is common at NB relapse leading to defective G1 checkpoint arrest.
Paper: Targeting the DNA Damage Response for the Treatment of High Risk Neuroblastoma. Harriet E. D. Southgate, et al. Front Oncol. 2020;10:371. PMC7145987, F4
Pathway figure: DNA damage response defects in high risk neuroblastoma (HR-NB)
